Pathway figure: Molecular regulation in autophagy
Paper: The Therapeutic and Pathogenic Role of Autophagy in Autoimmune Diseases. Heng Yin, et al. Front Immunol. 2018;9:1512. PMC6080611, Figure 2
Automatic matches of the figure's words to Homo sapiens gene names (unchecked): MTOR, ATG16L1, ATG4B

Caption: Molecular regulation in autophagy. Autophagy is suppressed by insulin and other growth factor signaling, starvation, and nutrient signals but activated by energy depletion and AMBRAs, BIF1, and UVRAG. Energy depletion can activate AMP-activated protein kinase (AMPK) and further activate the mammalian target of rapamycin (mTOR) substrate complex, which consists of phosphorylated UNC-51-like kinase 1 (ULK1), ATG13, ATG101, and FIP200. In addition, this pathway positively regulates the formation of autophagosomes. Environmental signals, such as starvation, repress autophagy via inhibition of mTOR, which is located in the mTOR signaling complex 1, formed by the regulatory-associated protein of mTOR (Raptor), G protein beta subunit-like protein (GβL), and proline-rich Akt/PKB substrate 40 kDa (PRAS40). Insulin and other growth factor signaling activates class I PI3K–Akt, which inhibits autophagy via activation of mTOR signaling complex 1 and inhibition of the Beclin 1 class III PI3K complex, which contains Beclin 1, class III phosphatidylinositol-3-kinase (PIK3C3), and ATG14L. Autophagosomal elongation requires two ubiquitin-like conjugation systems: the ATG5–ATG12 conjugation system and light-chain 3–ATG8 conjugation system.
